# CGS8216
Type: synthetic organic

Targets:
1. GABAA receptor α1 subunit [GABRA1] (agonist, inverse agonist, selective; pKi 10.3; human; PMID 10633039)
2. GABAA receptor α2 subunit [GABRA2] (agonist, inverse agonist, selective; pKi 10.1; human; PMID 10633039)
3. GABAA receptor α3 subunit [GABRA3] (agonist, inverse agonist, selective; pKi 9.9; human; PMID 10633039)
4. GABAA receptor α5 subunit [GABRA5] (agonist, inverse agonist, selective; pKi 9.6; human; PMID 10633039)
5. GABAA receptor α6 subunit [GABRA6] (agonist, inverse agonist; pKi 7.8; human)